RAD21: pathway-derived functional interactions
Reactome functional interaction network. Organism: Homo sapiens.

RAD21 acts on [expression control, same complex, shared input] AURKB, BUB1, DYNC1H1, NUP160, PDS5A, PDS5B, PMF1, SPDL1.
RAD21 acts on [expression control] ABL1, ACE, ADAM19, ADORA1, ADTRP, AFDN, AGO2, AGR2, AHCYL1, AJUBA, ALKBH2, ALOX15B, ANAPC2, ANG, APOB, APP, ASCL1, ASH2L, ATAD2, BAX, BCL2, BCL2A1, BCL2L1, BCL6, BCLAF1, BDNF, BECN1, BHLHE40, BLCAP, BOD1, CAMK2D, CAPN2, CASP10, CASP8, CAV1, CCDC124, CCL2, CCN2, CCND1, CCNK, CCR1, CCR5, CD274, CDH5, CDK3, CEBPB, CEBPE, CENPX, CHD1L, CHD4, CITED1, CITED2, CLCF1, CLTC, CLU, COMT, CORO1A, CREB3L2, CREB5, CREM, CRKL, CSF1, CTCFL, CTDSP1, CTSH, CXCR3, CXCR4, CYREN, DAD1, DARS1, DCLRE1B, DCTPP1, DDX11, DDX17, DDX47, DEAF1, DLX2, DLX3, DMRT2, DNMT3B, EBF3, EDN1, EGLN3, EGR2, ELF3, ELP6, EPB41, EPB41L2, EPB41L4B, EPHA4, EPOP, ERBB3, ERCC4, ETV4, EZH2, FAAP20, FBXW7, FCER2, FDFT1, FERMT1, FFAR1, FHL1, FOXA1, FOXA2, FOXA3, FOXC2, FOXL1, GADD45G, GAS2, GATA3, GDF7, GLI1, GNAI1, GPR132, GPR18, GRHL3, GRK5, GSC, H1-3, HCFC1, HEYL, HIC1, HLA-DPB1, HOXA5, HOXB5, HOXB9, HOXC10, HOXC5, HPN, ID1, ID2, IFI27, IGFBP3, IKZF2, IKZF3, IL1A, IL1B, IL20RB, IL2RG, IL6, INHBA, IRF2, IRF2BP2, IRF8, IRF9, IRX4, ITGAX, ITPR1, JADE1, JUNB.
RAD21 acts on [expression control] KAT5, KDM5B, KLF1, KLHL22, KPNB1, LBP, LEF1, LGALS7, LILRB1, LRPPRC, LYL1, MAP3K5, MAPK1, MAPK14, MB, MED23, METAP1, MND1, MRGBP, MTF2, MYC, MYCN, NACC1, NBN, NEDD9, NEK6, NEK9, NFATC4, NFIL3, NFKBIL1, NHEJ1, NOD2, NOP53, NR0B2, NR3C1, NR6A1, NSD2, NSMAF, NUDT1, OLA1, PAK6, PARD6B, PARP14, PARP3, PCNA, PDIK1L, PENK, PERP, PGK1, PHIP, PHLDA1, PIM1, PLCG2, PLK3, POLDIP2, POLG, POU2F2, PPARD, PPM1F, PPP2R5C, PRAME, PRDM1, PRKCB, PRPSAP1, PSME1, PTK2B, PTP4A1, RAB27A, RAD51D, RARA, RBM24, RCC1, RECQL5, RHOB, RHOH, RHOXF2, RHOXF2B, RMI2, RNF152, RUNX3, S100A9, SDE2, SEMA6A, SEPTIN5, SFRP4, SGK1, SGPL1, SHOC1, SHOX, SLC26A9, SLC7A5, SMARCE1, SMNDC1, SNAI1, SNRPE, SNX18, SOX8, SOX9, SP140, SPI1, SPIB, SRCAP, SRP9, SRSF6, STAP1, STAT3, STAT5A, STAT6, STK17A, SUB1, SUDS3, TAL1, TBX1, TBX21, TBX6, TCEA2, TCF12, TCTN3, TESC, TEX15, TFAP2A, TFEC, THBS1, TIPARP, TLK1, TLR6, TMBIM1, TMEM119, TMEM14A, TNFAIP3, TNFRSF21, TNFRSF9, TOP3B, TP53AIP1, TRAF3, TREX1, TRIM24, TTF2, TWIST2, UBA1, USP9X, VEGFA, VIM, WARS1, YAP1, ZBTB20, ZFP36L2, ZIM2, ZMIZ1, ZMYND8.
RAD21 acts on [expression control] ZNF280A, ZNF280B, ZNF3, ZNF334, ZNF341, ZNF460, ZNF587, ZNF595, ZNF718, ZNF786, ZNF805, ZNF823, ZSCAN31.
RAD21 acts on and is acted on by [catalysis, expression control, same complex, shared input] BRCA1, STAG2.
RAD21 acts on and is acted on by [catalysis, same complex, same reaction, shared input] H4C1.
RAD21 acts on and is acted on by [catalysis, same complex, shared input] H2AX, H3-4, REC8, SMC1A, SMC1B, SMC3, STAG1, STAG3, SYCP2, SYCP3.
RAD21 is acted on by [catalysis, same complex, shared input] ATR, PLK1.
RAD21 is acted on by [catalysis] CCNB1, CCNB2, CDK1, EID3, ESCO1, ESCO2, ESPL1, NSMCE1, NSMCE2, NSMCE3, NSMCE4A, SMC5, SMC6.
RAD21 is acted on by [expression control] NRF1.
RAD21 is functionally linked, without direction, to [same complex, same reaction, shared input] ESR1.
RAD21 is functionally linked, without direction, to [same complex, shared input] ACD, AHCTF1, B9D2, BIRC5, BUB1B, BUB3, CDC20, CDCA5, CDCA8, CENPA, CENPC, CENPE, CENPF, CENPH, CENPI, CENPK, CENPL, CENPM, CENPN, CENPO, CENPP, CENPQ, CENPS, CENPT, CENPU, CKAP5, CLASP1, CLASP2, CLIP1, DIDO1, DSN1, DYNC1I1, DYNC1I2, DYNC1LI1, DYNC1LI2, DYNLL1, DYNLL2, ERCC6L, FKBP6, FOSB, HSPA2, INCENP, ITGB3BP, JUND, KIF18A, KIF2A, KIF2B, KIF2C, KNL1, KNTC1, LMNA, LMNB1, MAD1L1, MAD2L1, MAPRE1, MAU2, MIS12, NDC80, NDE1, NDEL1, NIPBL, NSL1, NUDC, NUF2, NUP107, NUP133, NUP37, NUP43, NUP85, NUP98, PAFAH1B1, POT1, PPP1CC, RANBP2, RANGAP1, RCC2, RPS27, SEC13, SEH1L, SGO1, SGO2, SKA1, SKA2, SPC24, SPC25, SUN1, SUN2, SYCE1, SYCE2, SYCE3, SYCP1, SYNE1, SYNE2, TAOK1, TERF1, TERF2, TERF2IP, TEX12, TINF2, UBE2I, WAPL, XPO1, ZW10, ZWILCH, ZWINT.
RAD21 is functionally linked, without direction, to [same reaction] EP300, H2AC6, H3-3A, H3C1, H3C15, NCOA3.
RAD21 is functionally linked, without direction, to [shared input] SUMO1.